N-acetylmuramate degradation in Bacteroides fragilis (strain ATCC 25285 / DSM 2151 / CCUG 4856 / JCM 11019 / LMG 10263 / NCTC 9343 / Onslow / VPI 2553 / EN-2)

Class: Amino-sugar metabolism

Member: N-acetylmuramic acid 6-phosphate etherase, gene murQ (BF0367), UniProt Q5LI89, EC 4.2.1.126
  N-acetyl-D-muramate 6-phosphate + H2O = N-acetyl-D-glucosamine 6-phosphate + (R)-lactate [RHEA:26410]
  Function: Specifically catalyzes the cleavage of the D-lactyl ether substituent of MurNAc 6-phosphate, producing GlcNAc 6-phosphate and D-lactate.
  Evidence for the pathway: by sequence model
